# LiuR regulon

Organism: Caulobacter segnis ATCC 21756
Source: RegPrecise 3
Regulator type: Transcription factor
Regulation mode: repressor
Size: 7 genes in 2 operons
Method: comparative genomics reconstruction; positions are relative to the first gene's start codon

Regulated operons:
- acdL2-acdH2. Site: GTTGACGCTAACGTCATC at -106 (score 5.6). Genes: acdL2 (Cseg_1597): Acyl-CoA dehydrogenase, long-chain specific, mitochondrial precursor (EC 1.3.99.13); acdH2 (Cseg_1598): Acyl-CoA dehydrogenase family protein.
- liuR-acdH-acdL-Cseg_0073-acdA. Sites: ATTGACGTTTACGTAAGC at -113 (score 5.2); GTTTACGTAAGCGTTGAC at -107 (score 5.1). Genes: liuR (Cseg_0076): Predicted transcriptional regulator LiuR of leucine degradation pathway, MerR family; acdH (Cseg_0075): Acyl-CoA dehydrogenase (EC 1.3.99.3); acdL (Cseg_0074): Butyryl-CoA dehydrogenase (EC 1.3.99.2); Cseg_0073: hypothetical protein; acdA (Cseg_0072): 3-ketoacyl-CoA thiolase (EC 2.3.1.16) @ Acetyl-CoA acetyltransferase (EC 2.3.1.9).

Biological process: Branched-chain amino acid degradation
Regulator family: MerR
Regulator locus tag: Cseg_0076
Regulog: LiuR - Caulobacterales
